Pathway figure: Role of bacteria in pancreatic cancer development
Paper: A Narrative Review on Unravelling Bacterial‐Mediated Carcinogenesis and Possible Alternative Treatment Strategies. Md Sohel, et al. Biomed Res Int. 2026;2026(NA). PMC13054683, F3

Caption: Potential role of bacteria in pancreatic cancer development. Pancreatic cancer starts with multiple changes, including bacterial metabolites like LPS, leading to the activation of NF‐κB and MAPK pathways via TLRs. Besides, bacteria in patients with cardiovascular diseases activate some inflammatory molecules, such as IL‐1, IL‐6, TNF‐α, and MCP‐1, causing pancreas inflammation. Furthermore, bacteria can cause micropinocytosis and generate tumors‐promoting microenvironment, resulting in cancer progression
